Subunit: GAPDHS
Organism: Homo sapiens

Complexes listed under this subunit:
GAPDHS x2 [PDB; PDB:5c7o, PDB:5c7l, PDB:3h9e, PDB:3pfw]